Glycolysis in Escherichia coli O81 (strain ED1a)

Class: Carbohydrate degradation

Sub-pathway: D-glyceraldehyde 3-phosphate and glycerone phosphate from D-glucose
Step 2 of 4: Glucose-6-phosphate isomerase, gene pgi (ECED1_4740), UniProt B7MRF7, EC 5.3.1.9
  alpha-D-glucose 6-phosphate = beta-D-fructose 6-phosphate [RHEA:11816]
  Location: Cytoplasm
  Evidence for the pathway: by sequence model
Step 3 of 4: ATP-dependent 6-phosphofructokinase isozyme 1, gene pfkA (ECED1_4618), UniProt B7N2Q7, EC 2.7.1.11
  beta-D-fructose 6-phosphate + ATP = beta-D-fructose 1,6-bisphosphate + ADP + H(+) [RHEA:16109]
  Cofactors: Mg(2+)
  Regulation: Allosterically activated by ADP and other diphosphonucleosides, and allosterically inhibited by phosphoenolpyruvate.
  Location: Cytoplasm
  Evidence for the pathway: by sequence model

Sub-pathway: pyruvate from D-glyceraldehyde 3-phosphate
Step 3 of 5: 2,3-bisphosphoglycerate-dependent phosphoglycerate mutase, gene gpmA (ECED1_0716), UniProt B7MPN9, EC 5.4.2.11
  (2R)-2-phosphoglycerate = (2R)-3-phosphoglycerate [RHEA:15901]
  Evidence for the pathway: by sequence model
Step 3 of 5: Probable phosphoglycerate mutase GpmB, gene gpmB (ECED1_5268), UniProt B7MTE3, EC 5.4.2.-
  (2R)-2-phosphoglycerate = (2R)-3-phosphoglycerate [RHEA:15901]
  Evidence for the pathway: by sequence model
Step 4 of 5: Enolase, gene eno (ECED1_3232), UniProt B7MZ75, EC 4.2.1.11
  (2R)-2-phosphoglycerate = phosphoenolpyruvate + H2O [RHEA:10164]
  Cofactors: Mg(2+)
  Location: Cytoplasm. Secreted. Cell surface
  Evidence for the pathway: by sequence model
